Type: protein
Organism: Homo sapiens

Curated causal relations that act on it:
- BTG1 (Protein BTG1) up-regulates the activity of [this protein] by binding.
  Evidence (PMID 10617598; Homo sapiens, HeLa cell): The leukemia-associated protein Btg1 and the p53-regulated protein Btg2 interact with the homeoprotein [this protein] and enhance its transcriptional activation.
- BTG2 (Protein BTG2) up-regulates the activity of [this protein] by binding.
  Evidence (PMID 10617598; Homo sapiens, HeLa cell): The leukemia-associated protein Btg1 and the p53-regulated protein Btg2 interact with the homeoprotein [this protein] and enhance its transcriptional activation.

Regulated entity: HOXB9
Identifier: P17482
Protein name: Homeobox protein Hox-B9